11 reactions in ModelSEED biochemistry, ordered through shared intermediates.

1. aspartic hemoglobinase II (rxn18138): Hemoglobins <=> Fe-protoporphyrin IX + Globin-Fragments. EC 3.4.23.39
2. heme detoxification protein (rxn21121): 2 Fe-protoporphyrin IX <=> beta-hematin. EC 4.99.1.8
3. RXN-11198.c (rxn21487): beta-hematin <=> Hemozoin
4. unnamed reaction (rxn42459): H2O + Hemoglobins <=> Fe-protoporphyrin IX + 2 Globin-Fragments. EC 3.4.23.39
5. falcipain (rxn21486): Globin-Fragments <=> Large-peptides
6. RXN-11199.c (rxn21488): Large-peptides <=> Small-peptides
7. RXN-11200.c (rxn21489): Small-peptides <=> DIPEPTIDES
8. unnamed reaction (rxn44510): H2O + Hemoglobins <=> Fe-protoporphyrin IX + Globin-Fragments. EC 3.4.23.38
9. falcipain (rxn41543): H2O + Globin-Fragments <=> 2 Large-peptides
10. unnamed reaction (rxn46153): H2O + Large-peptides <=> 2 Small-peptides
11. unnamed reaction (rxn40599): H2O + Small-peptides <=> 2 DIPEPTIDES. EC 3.4.11.-

Name of this MetaCyc pathway: hemoglobin degradation
Classes: Degradation/Utilization/Assimilation